Curated chemical-gene interactions, Comparative Toxicogenomics Database
Organism: Homo sapiens

The compound results in decreased expression of protein:
- CRP (PMID 16276071)

The compound results in increased activity of protein:
- PON1 (PMID 16276071)

The compound results in increased expression of mRNA:
- SREBF1 (PMID 22658938)

Effects on cell and tissue processes:
- [Tritolyl Phosphates affects fatty acid metabolic process] which results in decreased abundance of the compound, in Hep G2 Cells (PMID 34225124)

Compound: Fatty Acids, Monounsaturated (MeSH D005229)
